A KEGG ortholog group

Functional classification:
  KEGG Orthology (KO) > Brite Hierarchies > Protein families: genetic information processing > Chromosome and associated proteins
  Chromosome and associated proteins > Eukaryotic type > Gene silencing > piRNA pathway

This ortholog is tudor domain-containing protein 5.
KEGG ortholog K18407
Symbol: TDRD5

Genes in model organisms:
  Homo sapiens (human): TDRD5
  Mus musculus (house mouse): Tdrd5
  Drosophila melanogaster (fruit fly): tej
  Rattus norvegicus (rat): Tdrd5
  Danio rerio (zebrafish): tdrd5

References:
  Yabuta Y et al. TDRD5 is required for retrotransposon silencing, chromatoid body assembly, and spermiogenesis in mice. J Cell Biol 192:781-95 (2011) doi:10.1083/jcb.201009043
